A drug

Properties:
* Formula: C10H16N2O3S. CH4SO3
* Exact mass: 340.0763
* Mol weight: 340.42

Efficacy:
* Cardiotonic, alpha-Adrenergic receptor agonist

Targets:
* ADRA1

Pathways of the targets:
* Neuroactive ligand-receptor interaction (hsa04080)
* Adrenergic signaling in cardiomyocytes (hsa04261)

Class:
* Cardiovascular agent
* DG01703  Cardiotonic
* DG01702  Phenethylamine cardiotonic
* DG01456  Adrenergic receptor agonist
* DG01450  alpha-Adrenergic receptor agonist
* DG01448  alpha1-Adrenergic receptor agonist

Name of this drug: Amidephrine mesylate (USAN)
KEGG drug D02901
Also called: Amidefrine mesilate (INN)

Classification:
* Drug groups > Cardiovascular agent > DG01703  Cardiotonic > DG01702  Phenethylamine cardiotonic
* Drug groups > Cardiovascular agent > DG01456  Adrenergic receptor agonist > DG01450  alpha-Adrenergic receptor agonist > DG01448  alpha1-Adrenergic receptor agonist
* Target-based classification of drugs > G Protein-coupled receptors > Rhodopsin family > Adrenaline > ADRA1

Cross-references:
* CAS: 1421-68-7
* PubChem: 17397058
* LigandBox: D02901
